Pathway: (R)-pantothenate biosynthesis
Organism: Shewanella piezotolerans (strain WP3 / JCM 13877)

Class: Cofactor biosynthesis

Sub-pathway: (R)-pantoate from 3-methyl-2-oxobutanoate
Step 1 of 2: 3-methyl-2-oxobutanoate hydroxymethyltransferase, gene panB (swp_4390), UniProt B8CTC6, EC 2.1.2.11
  (6R)-5,10-methylene-5,6,7,8-tetrahydrofolate + 3-methyl-2-oxobutanoate + H2O = 2-dehydropantoate + (6S)-5,6,7,8-tetrahydrofolate [RHEA:11824]
  Cofactors: Mg(2+)
  Location: Cytoplasm
  Function: Catalyzes the reversible reaction in which hydroxymethyl group from 5,10-methylenetetrahydrofolate is transferred onto alpha-ketoisovalerate to form ketopantoate.
  Evidence for the pathway: by sequence model

Sub-pathway: (R)-pantothenate from (R)-pantoate and beta-alanine
Step 1 of 1: Pantothenate synthetase, gene panC (swp_4391), UniProt B8CTC7, EC 6.3.2.1
  (R)-pantoate + beta-alanine + ATP = (R)-pantothenate + AMP + diphosphate + H(+) [RHEA:10912]
  Location: Cytoplasm
  Evidence for the pathway: by sequence model
